A KEGG ortholog group

Pathways
Ribosome biogenesis in eukaryotes (map03008)

Diseases
Dyskeratosis congenita (H00507)
Pulmonary fibrosis and/or bone marrow failure, telomere-related (H02569)

Functional classification
KEGG Orthology (KO) > Brite Hierarchies > Protein families: genetic information processing > Ribosome biogenesis
KEGG Orthology (KO) > Brite Hierarchies > Protein families: genetic information processing > DNA replication proteins
Ribosome biogenesis > Eukaryotic type > Sno RNPs > Box H/ACA snoRNPs
Ribosome biogenesis > Prokaryotic type > Sno RNPs > Box H/ACA snoRNPs
DNA replication proteins > Eukaryotic type > DNA Replication Termination Factors > Telomerase complex (animals) > Dyskerin complex

The ortholog described above: H/ACA ribonucleoprotein complex subunit 3
KEGG ortholog K11130
Symbol: NOP10, NOLA3

Genes in model organisms
Homo sapiens (human): NOP10
Mus musculus (house mouse): Gm33146, Gm46562, Nop10
Drosophila melanogaster (fruit fly): Nop10
Caenorhabditis elegans (nematode): nola-3
Saccharomyces cerevisiae (budding yeast): NOP10
Arabidopsis thaliana (thale cress): NOP10
Rattus norvegicus (rat): Nop10l1, Nop10l2, Nop10
Danio rerio (zebrafish): nop10
Schizosaccharomyces pombe (fission yeast): nop10
Oryza sativa japonica (Japanese rice): 9269830

Cross-references
COG: COG2260

References
Reichow SL and Varani G. Nop10 is a conserved H/ACA snoRNP molecular adaptor. Biochemistry 47:6148-56 (2008) doi:10.1021/bi800418p
Wang C and Meier UT. Architecture and assembly of mammalian H/ACA small nucleolar and telomerase ribonucleoproteins. EMBO J 23:1857-67 (2004) doi:10.1038/sj.emboj.7600181
